FeS-Cluster-Co-Chaperones (cpd36299) in ModelSEED biochemistry

Synonyms: an [Fe-S cluster biosynthesis co-chaperone]

MetaCyc FeS-Cluster-Co-Chaperones

Formed in:
- Apo-FeS-cluster-proteins + Chap-ATP-Co-chaperone-SP-2Fe2S-Complex <=> Phosphate + 2Fe-2S-proteins + FeS-Cluster-Co-Chaperones + Chap-ADP-apo-SP-Complex (rxn44060)
Consumed in:
- FeS-Cluster-Co-Chaperones + CD-SP-2Fe2S-Complex <=> L-Cysteine-Desulfurases + Co-chaperone-SP-2Fe2S-Complex (rxn42960)